Ligand: aos
Organism: Drosophila melanogaster
Protein name: Protein giant-lens

Receptors in cell-cell communication lists:
Egfr (Epidermal growth factor receptor): listed by FlyPhoneDB, FlyPhoneDB2; EGFR signaling pathway; high rank; annotation